Organism: Homo sapiens

Receptors in cell-cell communication lists:
1. CD300LB (CMRF35-like molecule 7): listed by Cellinker (via LIANA), ConnectomeDB2025, LIANA consensus, NicheNet v2, connectomeDB2020; plasma membrane ligand; inferred from the human pair; PMID 20566714
2. [this ligand] (Hepatitis A virus cellular receptor 1): listed by ConnectomeDB2025, ICELLNET v2, connectomeDB2020; plasma membrane ligand; inferred from the human pair; PMID 17363299
3. BTN3A3 (Butyrophilin subfamily 3 member A3): listed by Cellinker (via LIANA), NicheNet v2
4. IGSF21 (Immunoglobulin superfamily member 21): listed by Cellinker (via LIANA), NicheNet v2
5. SIGLEC1 (Sialoadhesin): listed by Cellinker (via LIANA), NicheNet v2
6. TIMD4 (T-cell immunoglobulin and mucin domain-containing protein 4): listed by Cellinker (via LIANA), NicheNet v2; most lists have ligand and receptor the other way round

Ligand: HAVCR1
Protein name: Hepatitis A virus cellular receptor 1